Ivabradine
KEGG drug group DG00246

## Class
* Metabolizing enzyme substrate
* DG01633  CYP3A/CYP3A4 substrate
* DG02913  CYP3A4 substrate

## Members
* D07165  Ivabradine (USAN/INN)
* D08095  Ivabradine hydrochloride (JAN/USAN)  <JP/US>

## Comment
* ATC code: C01EB17
